Category: End piece
Organism: Homo sapiens
Source: HPA subcellular, main location

Members (7):
1. ARMS2, CATSPER2, CIMAP1A, DCDC2C, GPIHBP1, LYZL4, ODAD2